pyeongwee-san extract
Rattus norvegicus, Comparative Toxicogenomics Database, MeSH C562348

Interactions in context:
- pyeongwee-san extract inhibits the reaction [p-Methoxy-N-methylphenethylamine results in increased activity of LCK protein] (PMID 27553716)

Effects on cell and tissue processes:
- pyeongwee-san extract inhibits the reaction [p-Methoxy-N-methylphenethylamine affects cellular calcium ion homeostasis], in Peritoneal Cavity, Mast Cells (PMID 27553716)
- pyeongwee-san extract inhibits the reaction [p-Methoxy-N-methylphenethylamine results in increased histamine secretion by mast cell], in Peritoneal Cavity, Mast Cells (PMID 27553716)
- pyeongwee-san extract inhibits the reaction [p-Methoxy-N-methylphenethylamine results in increased mast cell degranulation], in Peritoneal Cavity, Mast Cells (PMID 27553716)
